Organism: Homo sapiens

Components:
1. NAA20 (N-alpha-acetyltransferase 20, UniProt P61599)
2. NAA25 (N-alpha-acetyltransferase 25, NatB auxiliary subunit, UniProt Q14CX7)

EC: 2.3.1.254
Rhea reactions: RHEA:50492, RHEA:50480, RHEA:50488, RHEA:50484
hu.MAP: huMAP3_09653.1
Evidence: physical interaction evidence used in manual assertion (ECO:0000353); intact:EBI-26375706
References: PMID 30054468, PMID 18570629, PMID 22814378

Complex: NatB N-alpha-acetyltransferase complex
Complex Portal accession: CPX-6270

N(alpha)-acetyltransferases responsible for the covalent attachment of an acetyl group (CH3CO) to the free alpha-amino group (NH3+) at the N-terminal end of a polypeptide, one of the most common co-translational modifications. This changes the electrostatic properties of proteins and therefore protein function, stability and localization. NatB is responsible for the acetylation of methionine-acidic/hydrophilic N-termini (Met-Asp-, Met-Asn-, Met-Glu-, and Met-Gln-). Required for normal cell cycle progression.

Gene Ontology: NatB complex (GO:0031416); peptide alpha-N-acetyltransferase activity (GO:0004596); cytoplasm (GO:0005737)